Proteins that act on one lipid class (a kind of 1-acylglycero-3-phospho-L-serine), from SwissLipids.
SMILES: [NH3+][C@@H](COP([O-])(=O)OC[C@H](O)COC([*])=O)C([O-])=O

Proteins acting on it or on its members in Saccharomyces cerevisiae (strain ATCC 204508 / S288c) (Baker's yeast): PLB1 (Lysophospholipase 1)
Proteins acting on it or on its members in Homo sapiens (Human): MBOAT1 (Membrane-bound glycerophospholipid O-acyltransferase 1), LPCAT3 (Lysophospholipid acyltransferase 5)

Together, these records describe 1-acyl-sn-glycero-3-phospho-L-serine.